D-Galactose/Echange in an organism that the file does not name
Subsystem of OptFlux repository model iBif452, a genome-scale metabolic model of an organism that the file does not name. It holds 2 reactions.

Boundary reactions, boundary, closed by default: D-Galactose_C6H12O6.
Boundary reactions, boundary, both ways: alpha-D-Galactose 1-phosphate_C6H13O9P.